Organism: Rhodococcus opacus (strain B4)

Sub-pathway: UMP from uracil
Step 1 of 1: Uracil phosphoribosyltransferase, gene upp (ROP_03870), UniProt C1ARF7, EC 2.4.2.9
  UMP + diphosphate = 5-phospho-alpha-D-ribose 1-diphosphate + uracil [RHEA:13017]
  Cofactors: Mg(2+)
  Regulation: Allosterically activated by GTP.
  Function: Catalyzes the conversion of uracil and 5-phospho-alpha-D-ribose 1-diphosphate (PRPP) to UMP and diphosphate.
  Evidence for the pathway: by sequence model

Pathway: UMP biosynthesis via salvage pathway (pyrimidine metabolism) in Rhodococcus opacus (strain B4).
